Target: BSCL2
Organism: Homo sapiens
Identifier: J3KQ12

Regulation collected from pathway and interaction resources:
- Binding partners, no direction known: SMIM3 [HuRI, IntAct; PMID 32296183]; TMEM19 [HuRI, IntAct; PMID 32296183]